Reactions and enzymes of one metabolic pathway
-  (EC 1.1.1): D-galactopyranose + NADP+ = 3-dehydro-D-galactopyranose + NADPH + H+
   note: natural substrates
   ids: MetaCyc KETOGAL-DEHYDROXY-RXN
- glucoside 3-dehydrogenase (cytochrome c) (EC 1.1.2.11): lactose + oxidized c-type cytochrome = 3'-dehydrolactose + reduced c-type cytochrome + H+
   note: natural substrates, generic, protein
   ids: MetaCyc LACTOSE-DEHYDRO-RXN
-  (EC 3.2.1): 3'-dehydrolactose + H2O = 3-dehydro-D-galactopyranose + D-glucopyranose
   note: natural substrates
   ids: MetaCyc KETOLACTOSE-RXN
Gene names in square brackets are Swiss-Prot proteins with that EC number.

Pathway: lactose degradation II (MetaCyc pathway; reactions matched in BKMS-react)